phosphatidylethanolamine biosynthesis III

Organisms with evidence: Arabidopsis thaliana col, Glycine max, Homo sapiens, Ricinus communis
Source: MetaCyc

Identifier: PWY-6273
Pathway class: Phosphatidylethanolamine Biosynthesis
Expected taxonomic range: Eukaryota
References: PMID 17449644

Summary:
Phospholipids are the major structural components of biological membranes in plants, animals, and yeasts. In plants, phospholipids predominate extra-chloroplast membranes including the plasma membrane, mitochondria membrane, endoplasmic reticulum, and microsomal membrane, with phosphatidylcholine and phosphatidylethanolamine being the major constituents. Phospholipids are mostly synthesized in the endoplasmic reticulum membrane. Once synthesized, they are transported to other phospholipid containing membranes.

At least three different pathways contribute to the biosynthesis of an L-1-phosphatidylethanolamine in plants: The decarboxylation pathway ( phosphatidylethanolamine biosynthesis I), the O-phosphoethanolamine transfer pathway ( phosphatidylethanolamine biosynthesis II), and the base (head group) exchange pathway ( phosphatidylethanolamine biosynthesis III). The phosphoethanolamine transfer pathway is believed to be the major pathway in plants.

Steps:
1. a 3-sn-phosphatidyl-L-serine + ethanolamine <=> an L-1-phosphatidylethanolamine + L-serine (EC 2.7.8.29; RXN-1382)
   enzyme: L-serine-phosphatidylethanolamine phosphatidyltransferase [Homo sapiens], encoded by PTDSS2 (Q9BVG9); located in membrane

Genes (1): PTDSS2
